Relations of Homo sapiens CLN6 in Comparative Toxicogenomics Database, through Pathway Commons

CLN6 is affected by 17beta-estradiol [PMID 31614463]; Aflatoxin B2 alpha [PMID 30157460]; Copper [PMID 20971185]; Enterolactone [PMID 19167446]; FR900359 [PMID 37730182]; acrylamide [PMID 32763439]; aflatoxin B1 [PMID 30157460]; all-trans-retinoic acid [PMID 33167477]; benzo[a]pyrene [PMID 27901495, 30157460]; benzo[e]pyrene [PMID 30157460]; bortezomib [PMID 20977926]; cobalt dichloride [PMID 19320972]; coumarin [PMID 35688186]; coumestrol [PMID 19167446]; dioxygen [PMID 26516004]; formaldehyde [PMID 27905399]; lead(0) [PMID 19921347]; methapyrilene [PMID 30157460]; silicon dioxide [PMID 25895662]; sodium arsenite [PMID 28589171, 34032870]; testosterone [PMID 33359661]; valproic acid [PMID 25979313].